Curated chemical-gene interactions, Comparative Toxicogenomics Database
Organism: Ctenopharyngodon idella

Interactions in context:
- the compound inhibits the reaction [Polystyrenes results in decreased expression of BCL2 protein] (PMID 38064284)
- the compound inhibits the reaction [Polystyrenes results in increased expression of BECN1 protein] (PMID 38064284)
- the compound inhibits the reaction [Polystyrenes results in increased expression of and results in increased cleavage of CASP3A protein] (PMID 38064284)
- the compound inhibits the reaction [Polystyrenes results in increased expression of and results in increased cleavage of CASP3B protein] (PMID 38064284)
- the compound inhibits the reaction [Polystyrenes results in increased expression of CASP9 protein] (PMID 38064284)
- the compound inhibits the reaction [Polystyrenes results in decreased expression of CCNB1 protein] (PMID 38064284)
- the compound inhibits the reaction [Polystyrenes results in decreased expression of CDC20 protein] (PMID 38064284)
- the compound inhibits the reaction [Polystyrenes results in decreased expression of CDK1 protein] (PMID 38064284)
- the compound inhibits the reaction [Polystyrenes results in increased expression of CDKN1A protein] (PMID 38064284)
- the compound inhibits the reaction [Polystyrenes results in increased lipidation of and results in increased localization of MAP1LC3B protein] (PMID 38064284)
- the compound inhibits the reaction [Polystyrenes results in increased expression of and results in increased cleavage of PARP1 protein] (PMID 38064284)
- the compound inhibits the reaction [Polystyrenes results in increased expression of TP53 protein] (PMID 38064284)

Effects on cell and tissue processes:
- the compound inhibits the reaction [Polystyrenes results in increased negative regulation of G2/M transition of mitotic cell cycle], in Kidney, Cell Line (PMID 38064284)

Compound: Acetylcysteine (MeSH D000111)
